Reaction catalysed:
- N-terminal L-methionyl-L-alanyl-[protein] + acetyl-CoA = N-terminal N(alpha)-acetyl-L-methionyl-L-alanyl-[protein] + CoA + H(+)
- N-terminal L-methionyl-L-seryl-[protein] + acetyl-CoA = N-terminal N(alpha)-acetyl-L-methionyl-L-seryl-[protein] + CoA + H(+)
- N-terminal L-methionyl-L-valyl-[protein] + acetyl-CoA = N-terminal N(alpha)-acetyl-L-methionyl-L-valyl-[protein] + CoA + H(+)
- N-terminal L-methionyl-L-threonyl-[protein] + acetyl-CoA = N-terminal N(alpha)-acetyl-L-methionyl-L-threonyl-[protein] + CoA + H(+)
- N-terminal L-methionyl-L-lysyl-[protein] + acetyl-CoA = N-terminal N(alpha)-acetyl-L-methionyl-L-lysyl-[protein] + CoA + H(+)
- N-terminal L-methionyl-L-leucyl-[protein] + acetyl-CoA = N-terminal N(alpha)-acetyl-L-methionyl-L-leucyl-[protein] + CoA + H(+)
- N-terminal L-methionyl-L-phenylalanyl-[protein] + acetyl-CoA = N-terminal N(alpha)-acetyl-L-methionyl-L-phenylalanyl-[protein] + CoA + H(+)
- N-terminal L-methionyl-L-tyrosyl-[protein] + acetyl-CoA = N-terminal N(alpha)-acetyl-L-methionyl-L-tyrosyl-[protein] + CoA + H(+)
Rhea reactions: N-terminal L-methionyl-L-leucyl-[protein] + acetyl-CoA = N-terminal N(alpha)-acetyl-L-methionyl-L-leucyl-[protein] + CoA + H(+) (RHEA:50520); N-terminal L-methionyl-L-phenylalanyl-[protein] + acetyl-CoA = N-terminal N(alpha)-acetyl-L-methionyl-L-phenylalanyl-[protein] + CoA + H(+) (RHEA:50528); N-terminal L-methionyl-L-tyrosyl-[protein] + acetyl-CoA = N-terminal N(alpha)-acetyl-L-methionyl-L-tyrosyl-[protein] + CoA + H(+) (RHEA:50532); N-terminal L-methionyl-L-alanyl-[protein] + acetyl-CoA = N-terminal N(alpha)-acetyl-L-methionyl-L-alanyl-[protein] + CoA + H(+) (RHEA:50564); N-terminal L-methionyl-L-seryl-[protein] + acetyl-CoA = N-terminal N(alpha)-acetyl-L-methionyl-L-seryl-[protein] + CoA + H(+) (RHEA:50568); N-terminal L-methionyl-L-valyl-[protein] + acetyl-CoA = N-terminal N(alpha)-acetyl-L-methionyl-L-valyl-[protein] + CoA + H(+) (RHEA:50572); N-terminal L-methionyl-L-threonyl-[protein] + acetyl-CoA = N-terminal N(alpha)-acetyl-L-methionyl-L-threonyl-[protein] + CoA + H(+) (RHEA:50576); N-terminal L-methionyl-L-lysyl-[protein] + acetyl-CoA = N-terminal N(alpha)-acetyl-L-methionyl-L-lysyl-[protein] + CoA + H(+) (RHEA:50580)

Swiss-Prot proteins (13 in 13 organisms):
- Bos taurus (Bovine): NAA50 (Q0IIJ0)
- Danio rerio (Zebrafish) (Brachydanio rerio): naa50 (Q6DBY2)
- Drosophila melanogaster (Fruit fly): san (Q9NHD5)
- Homo sapiens (Human): NAA50 (Q9GZZ1)
- Mus musculus (Mouse): Naa50 (Q6PGB6)
- Mycobacterium tuberculosis (strain ATCC 25618 / H37Rv): rimI (I6YG32)
- Pongo abelii (Sumatran orangutan) (Pongo pygmaeus abelii): NAA50 (Q5RF28)
- Saccharolobus solfataricus (strain ATCC 35092 / DSM 1617 / JCM 11322 / P2) (Sulfolobus solfataricus): ard1 (Q980R9)
- Saccharomyces cerevisiae (strain ATCC 204508 / S288c) (Baker's yeast): NAT5 (Q08689)
- Sulfolobus acidocaldarius (strain ATCC 33909 / DSM 639 / JCM 8929 / NBRC 15157 / NCIMB 11770): Saci_0459 (Q4JBG0)
- Sulfurisphaera tokodaii (strain DSM 16993 / JCM 10545 / NBRC 100140 / 7) (Sulfolobus tokodaii): STK_02580 (Q976C3)
- Xenopus laevis (African clawed frog): naa50 (Q6GP53)
- Xenopus tropicalis (Western clawed frog) (Silurana tropicalis): naa50 (Q5XGA9)

This is EC 2.3.1.258, N-terminal methionine N(alpha)-acetyltransferase NatE.
Class: Transferases (EC 2.-.-.-) > Acyltransferases (EC 2.3.-.-) > Transferring groups other than amino-acyl groups (EC 2.3.1.-)
Comments:
- N-terminal-acetylases (NATs) catalyze the covalent attachment of an acetyl moiety from acetyl-CoA to the free alpha-amino group at the N-terminus of a protein.
- This irreversible modification neutralizes the positive charge at the N-terminus, makes the N-terminal residue larger and more hydrophobic, and prevents its removal by hydrolysis.
- It may also play a role in membrane targeting and gene silencing.
- NatE is found in all eukaryotic organisms and plays an important role in chromosome resolution and segregation.
- It specifically targets N-terminal L-methionine residues attached to Lys, Val, Ala, Tyr, Phe, Leu, Ser, and Thr.
- There is some substrate overlap with EC 2.3.1.256.
- In addition, the acetylation of Met followed by small residues such as Ser, Thr, Ala, or Val suggests a kinetic competition between NatE and EC 3.4.11.18.
- The enzyme also has the activity of EC 2.3.1.48 and autoacetylates several of its own lysine residues.
- Formerly EC 2.3.1.88.
